Pathway: L-asparagine biosynthesis
Organism: Streptococcus pneumoniae serotype 2 (strain D39 / NCTC 7466)

Class: Amino-acid biosynthesis

Sub-pathway: L-asparagine from L-aspartate (ammonia route)
Step 1 of 1: Aspartate--ammonia ligase, gene asnA (SPD_1768), UniProt Q04IJ8, EC 6.3.1.1
  L-aspartate + NH4(+) + ATP = L-asparagine + AMP + diphosphate + H(+) [RHEA:11372]
  Location: Cytoplasm
  Evidence for the pathway: by sequence model
